Reaction: FADH2 + MK-8 + 2 H(+) = FAD + Menaquinol 8
Mass and charge balanced.
Compounds:
- FADH2 (MNXM1105762; chebi:58307), C27H33N9O15P2, charge -2, SMILES CC1=CC2=C(C=C1C)N(C[C@H](O)[C@H](O)[C@H](O)COP(=O)([O-])OP(=O)([O-])OC[C@H]1O[C@@H](N3C=NC4=C3N=CN=C4N)[C@H](O)[C@@H]1O)C1=C(N2)C(=O)NC(=O)N1
- MK-8 (MNXM1370053; chebi:205208), C51H72O2, charge 0, SMILES CC(C)=CCCC(C)=CCCC(C)=CCCC(C)=CCCC(C)=CCCC(C)=CCCC(C)=CCCC(C)=CCC1=C(C)C(=O)C2=C(C=CC=C2)C1=O
- H(+) (MNXM1; mnx:PROTON), H, charge 1, SMILES [H+]
- FAD (MNXM1364149; chebi:57692), C27H33N9O15P2, charge 0, SMILES CC1=CC2=C(C=C1C)N(C[C@H](O)[C@H](O)[C@H](O)COP(=O)(O)OP(=O)(O)OC[C@H]1O[C@@H](N3C=NC4=C3N=CN=C4N)[C@H](O)[C@@H]1O)C1=NC(=O)NC(=O)C1=N2
- Menaquinol 8 (MNXM1368769; biggM:mql8), C51H74O2, charge 0, SMILES CC(C)=CCCC(C)=CCCC(C)=CCCC(C)=CCCC(C)=CCCC(C)=CCCC(C)=CCCC(C)=CCC1=C(O)C2=C(C=CC=C2)C(O)=C1C

The same reaction in each source database:
- BiGG: Flavin adenine dinucleotide oxidized + Menaquinol 8 = Flavin adenine dinucleotide reduced + Menaquinone 8

Names: Menaquinone:FAD oxidoreductase

Source identifiers: BiGG FADMQOR
MetaNetX MNXR99213
